Riboflavin biosynthesis in Campylobacter concisus (strain 13826)

Class: Cofactor biosynthesis

Sub-pathway: riboflavin from 2-hydroxy-3-oxobutyl phosphate and 5-amino-6-(D-ribitylamino)uracil
Step 1 of 2: 6,7-dimethyl-8-ribityllumazine synthase, gene ribH (Ccon26_03240), UniProt A7ZBS6, EC 2.5.1.78
  (2S)-2-hydroxy-3-oxobutyl phosphate + 5-amino-6-(D-ribitylamino)uracil = 6,7-dimethyl-8-(1-D-ribityl)lumazine + phosphate + 2 H2O + H(+) [RHEA:26152]
  Function: Catalyzes the formation of 6,7-dimethyl-8-ribityllumazine by condensation of 5-amino-6-(D-ribitylamino)uracil with 3,4-dihydroxy-2-butanone 4-phosphate. This is the penultimate step in the biosynthesis of riboflavin.
  Evidence for the pathway: by sequence model
